Reaction: H2O + N-Acetyl-4-acetamido-L-phenylalanine methyl ester <-> Methanol + N-Acetyl-4-acetamido-L-phenylalanine (SABIO-RK)

Bacillus amyloliquefaciens: subtilisin (EC 3.4.21.62), apr (P00782). Source: Kinetic specificities of BPN' and Carlsberg subtilisins. Mapping the aromatic binding site (PMID 102640).
  - N-Acetyl-4-acetamido-L-phenylalanine methyl ester + H2O => Methanol + N-Acetyl-4-acetamido-L-phenylalanine; rate law Michaelis-Menten; pH 7.8, 25 °C; Km(N-Acetyl-4-acetamido-L-phenylalanine methyl ester) 0.0011 ± 0.0001 M, kcat/Km(N-Acetyl-4-acetamido-L-phenylalanine methyl ester) 2600 ± 300 M^-1 s^-1, kcat 2.9 ± 0.1 s^-1
Bacillus licheniformis: subtilisin (EC 3.4.21.62).
  - N-Acetyl-4-acetamido-L-phenylalanine methyl ester + H2O => N-Acetyl-4-acetamido-L-phenylalanine + Methanol; rate law Michaelis-Menten; pH 7.8, 25 °C; kcat/Km(N-Acetyl-4-acetamido-L-phenylalanine methyl ester) 1.6e+04 ± 700 M^-1 s^-1, kcat 221 ± 6 s^-1, Km(N-Acetyl-4-acetamido-L-phenylalanine methyl ester) 0.0134 ± 0.0004 M
Bacillus licheniformis: subtilisin (EC 3.4.21.62), subC (P00780). Source: Kinetic specificities of BPN' and Carlsberg subtilisins. Mapping the aromatic binding site (PMID 102640).
  - H2O + N-Acetyl-4-acetamido-L-phenylalanine methyl ester => N-Acetyl-4-acetamido-L-phenylalanine + Methanol; rate law Michaelis-Menten; pH 6.5, 25 °C; kcat/Km(N-Acetyl-4-acetamido-L-phenylalanine methyl ester) 1700 ± 50 M^-1 s^-1, kcat 18.3 ± 0.4 s^-1, Km(N-Acetyl-4-acetamido-L-phenylalanine methyl ester) 0.0105 ± 0.0003 M